A KEGG ortholog group

Reactions catalysed
  UDP-N-acetyl-D-glucosamine + N-Acetyl-D-glucosaminyldiphosphodolichol <=> UDP + N,N'-Chitobiosyldiphosphodolichol (R05970)

Pathways
  N-Glycan biosynthesis (map00510)
  Various types of N-glycan biosynthesis (map00513)
  Metabolic pathways (map01100)

Modules
  N-glycan precursor biosynthesis (M00055)

Diseases
  Congenital disorders of glycosylation type I (H00118)
  Early infantile epileptic encephalopathy (H00606)

Functional classification
  KEGG Orthology (KO) > Brite Hierarchies > Protein families: metabolism > Glycosyltransferases
  Enzymes > 2. Transferases > 2.4  Glycosyltransferases > 2.4.1  Hexosyltransferases > 2.4.1.141  N-acetylglucosaminyldiphosphodolichol N-acetylglucosaminyltransferase
  Glycosyltransferases > N-Glycan biosynthesis > Dol-linked oligosaccharide
  Glycosyltransferase reactions [br08203.html] > N-Acetylglucosaminyltransferase reactions

This ortholog is beta-1,4-N-acetylglucosaminyltransferase.
KEGG ortholog K07432
Symbol: ALG13
EC: 2.4.1.141

Genes in model organisms
  Homo sapiens (human): ALG13
  Mus musculus (house mouse): Glt28d2, Alg13
  Drosophila melanogaster (fruit fly): Alg13
  Caenorhabditis elegans (nematode): algn-13
  Saccharomyces cerevisiae (budding yeast): ALG13
  Arabidopsis thaliana (thale cress): AT4G16710
  Rattus norvegicus (rat): Alg13
  Danio rerio (zebrafish): zgc:92907, alg13
  Schizosaccharomyces pombe (fission yeast): alg13
  Oryza sativa japonica (Japanese rice): 4329330

Cross-references
  GO: 0004577
  CAZy: GT1

References
  Gao XD et al. Alg14 recruits Alg13 to the cytoplasmic face of the endoplasmic reticulum to form a novel bipartite UDP-N-acetylglucosamine transferase required for the second step of N-linked glycosylation. J Biol Chem 280:36254-62 (2005) doi:10.1074/jbc.M507569200
